MNXR193350: enoyl-[acyl-carrier-protein] reductase (NADPH, Si-specific)

Reaction: a (2E)-14-methylpentadec-2-enoyl-[acp] + H(+) + NADPH = a 14-methylpentadecanoyl-[acp] + NADP(+)
Mass and charge balanced.
Compounds:
- a (2E)-14-methylpentadec-2-enoyl-[acp] (MNXM1133796; metacycM:14-Methyl-Pentadec-2-enoyl-ACPs), C30H53N3O9PS*2, charge -1, SMILES [*]N[C@@H](COP(=O)([O-])OCC(C)(C)[C@@H](O)C(=O)NCCC(=O)NCCSC(=O)/C=C/CCCCCCCCCCC(C)C)C([*])=O
- H(+) (MNXM1; mnx:PROTON), H, charge 1, SMILES [H+]
- NADPH (MNXM738702; chebi:57783), C21H26N7O17P3, charge -4, SMILES NC(=O)C1=CN([C@@H]2O[C@H](COP(=O)([O-])OP(=O)([O-])OC[C@H]3O[C@@H](N4C=NC5=C4N=CN=C5N)[C@H](OP(=O)([O-])[O-])[C@@H]3O)[C@@H](O)[C@H]2O)C=CC1
- a 14-methylpentadecanoyl-[acp] (MNXM1133798; metacycM:14-Methylpentadecanoyl-ACPs), C30H55N3O9PS*2, charge -1, SMILES [*]N[C@@H](COP(=O)([O-])OCC(C)(C)[C@@H](O)C(=O)NCCC(=O)NCCSC(=O)CCCCCCCCCCCCC(C)C)C([*])=O
- NADP(+) (MNXM5; chebi:58349), C21H25N7O17P3, charge -3, SMILES NC(=O)C1=CC=C[N+]([C@@H]2O[C@H](COP(=O)([O-])OP(=O)([O-])OC[C@H]3O[C@@H](N4C=NC5=C4N=CN=C5N)[C@H](OP(=O)([O-])[O-])[C@@H]3O)[C@@H](O)[C@H]2O)=C1
EC numbers: 1.3.1.10 (enoyl-[acyl-carrier-protein] reductase (NADPH, Si-specific)); 1.3.1.39 (enoyl-[acyl-carrier-protein] reductase (NADPH, Re-specific))

The same reaction in each source database:
- MetaCyc RXN-21705: a 14-methylpentadecanoyl-[acp] + NADP+ <= a (2E)-14-methylpentadec-2-enoyl-[acp] + NADPH + H+
